Organism: Arabidopsis thaliana
Source: AraCyc PMN 17

Steps:
1. all-trans-nonaprenyl pyrophosphate + 4-hydroxybenzoate => 4-hydroxy-3-nonaprenylbenzoate + pyrophosphate (EC 2.5.1.39)
   enzyme: 4-hydroxybenzoate polyprenyl diphosphate transferase, encoded by PPT1 (AT4G23660); evidence: PMID 173161750. Note: Arabidopsis thaliana produces a ubiquinone-9, carrying a nine-isoprene tail. However, the enzyme that catalyzes the transfer of the prenyl side chain to the benzoquione frame is called 4-hydroxybenzoate nonaprenyltransferase, since it is not specific to a particular tail length. When expressed in a Saccharomyces cerevisiae strain defective in the 4-hydroxybenzoate polyprenyl diphosphate transferase COQ2, the protein encoded by the Arabidopsis thaliana PPT1 gene was shown to complement the mutation [PMID 15604701]. The enzyme was shown to be catalyze the prenylation of a wide range of prenyl substrates ranging from geranyl pyrophosphate (C10) to CPDQT-22 (C50) [PMID 15604701]. The gene is predominantly expressed in the flower cluster. Inactivation of the gene in Arabidopsis thaliana resulted in the arrest of embryo development at an early stage of zygotic embryogenesis [PMID 15604701].
2. 4-hydroxy-3-nonaprenylbenzoate + dioxygen + a reduced ferredoxin [iron-sulfur] cluster + H+ => 3,4-dihydroxy-5-(all-trans-nonaprenyl)benzoate + H2O + an oxidized ferredoxin [iron-sulfur] cluster (EC 1.14.15.45)
   no enzyme is linked to this step in the database
3. S-adenosyl-L-methionine + 3,4-dihydroxy-5-(all-trans-nonaprenyl)benzoate => H+ + 3-methoxy-4-hydroxy-5-(all-trans-nonaprenyl)benzoate + S-adenosyl-L-homocysteine (EC 2.1.1.114)
   no enzyme is linked to this step in the database
4. H+ + 3-methoxy-4-hydroxy-5-(all-trans-nonaprenyl)benzoate => 2-methoxy-6-(all-trans-nonaprenyl)phenol + CO2 (EC 4.1.1.130)
   no enzyme is linked to this step in the database
5. 2-methoxy-6-(all-trans-nonaprenyl)phenol + dioxygen + NADPH + H+ => 2-methoxy-6-(all trans-nonaprenyl)benzene-1,4-diol + H2O + NADP+ (EC 1.14.13)
   no enzyme is linked to this step in the database
6. S-adenosyl-L-methionine + 2-methoxy-6-(all trans-nonaprenyl)benzene-1,4-diol => H+ + 5-methoxy-2-methyl-3-(all-trans-nonaprenyl)benzene-1,4-diol + S-adenosyl-L-homocysteine (EC 2.1.1.201)
   no enzyme is linked to this step in the database
7. 5-methoxy-2-methyl-3-(all-trans-nonaprenyl)benzene-1,4-diol + dioxygen + a reduced electron acceptor => 3-demethylubiquinol-9 + H2O + an oxidized electron acceptor (EC 1.14.99.60)
   enzyme: 3-demethoxyubiquinol 3-hydroxylase, encoded by AT1G24340
8. S-adenosyl-L-methionine + 3-demethylubiquinol-9 => H+ + ubiquinol-9 + S-adenosyl-L-homocysteine (EC 2.1.1.64)
   no enzyme is linked to this step in the database

Genes (3): PPT1, EMB2421, AR401

Pathway name: ubiquinol-9 biosynthesis (late decarboxylation)

Identifier: PWY-5871
Pathway class: Ubiquinol Biosynthesis
References: PMID 4338233, 4378394, 15784989, 12437513, 17482885, 13673033, 3983092, 10768477, 20421194

Summary:
Supporting evidence for this pathway in Arabidopsis thaliana col: This pathway is on the list of Accept-If-Predicted Pathways (AIPP) generated for the COMET project, which includes pathways that are present widely throughout the plant kingdom. The AIPP list contains pathways that are automatically accepted if they are predicted for any plant species database. However, AIPP pathways are not automatically imported into databases if they are not predicted by the Pathologic program. Summary from MetaCyc: General Background Ubiquinone (also known as coenzyme Q) is an isoprenoid quinone that functions as an electron carrier in membranes. In eukaryotes ubiquinone is found mostly within the inner mitochondrial membrane, where it functions in respiratory electron transport, transferring two electrons from either complex I (NADH dehydrogenase) or complex II (succinate-ubiquinone reductase) to complex III (bc1 complex). The quinone nucleus of ubiquinone is derived directly from 4-hydroxybenzoate, while the isoprenoid subunits of the polyisoprenoid tail are synthesized via either a or a mevalonate pathway, which feed isoprene units into the Polyprenyl Biosynthesis pathways. The number of isoprenoid subunits in the ubiquinone side chain vary in different species. For example, Saccharomyces cerevisiae has 6 such subunits, Escherichia coli has 8, rat and mouse have 9, and Homo sapiens has 10. The ubiquinones are often named according to the number of carbons in the side chain (e.g. ubi-30) or the number of isoprenoid subunits (e.g. Q-10). Following addition of the polyprenyl tail, the product (4-hydroxy-3-polyprenylbenzoate), is processed in three steps, namely decarboxylation, oxidation, and methylation. The prokaryotic and eukaryotic pathways differ in the order of these steps: in eukaryotes the compound is oxidized and methylated prior to decarboxylation; in prokaryotes the compound is first decarboxylated, followed by oxidation and methylation. The ubiquinone biosynthesis pathway has been elucidated primarily by the use of mutant strains that accumulate pathway intermediates; some of the enzymes in this pathway have not been biochemically characterized. About This Pathway Ubiquinone-9 (Q-9) has been reported in different types of eukaryotic organisms. It is the only quinone found in many animals, including the common mammals mouse (Mus musculus) and rat (Rattus norvegicus), the fish Sander vitreus (walleye), the worm Caenorhabditis elegans [PMID 17482885], and certain insects, such as the house fly (Musca domestica) and the cabbage white butterfly Pieris rapae [PMID 13673033]. Q-9 is also synthesized by several fungal species. It has been found in the Basidiomycota species Puccinia coronata, Pucciniastrum boehmeriae and Melampsora epitea, and the Ascomycota species Cyberlindnera jadinii [PMID 13673033] and Yarrowia lipolytica [PMID 3983092]. A recent study of the distribution of quinones in fungi belonging to the Eurotiales, Onygenales, and related genera, found that organisms belonging to the genus Thermoascus and Ascosphaera, as well as members of the Arthrodermataceae family, contain Q-9 [PMID 10768477]. In addition, Q-9 is common in plants. In general, the most common ubiquinones in plants are Q-9 and Q-10. Oryza sativa [PMID 20421194], Arabidopsis thaliana [PMID 12437513, 15784989] and most algae, including at least green algae (Cladophora) and brown algae [PMID 13673033], produce Q-9. For discussion of prokaryotic ubiquinone-9 biosynthesis, see ubiquinol-9 biosynthesis (early decarboxylation).
